Automatic matches of the figure's words to Homo sapiens gene names (unchecked): PAN2, DCP2, XRN1

Caption: mRNA decay pathways in the cytoplasm. There are two major cytoplasmic pathways to degrade mRNA that both start with the shortening of the poly(A) tail by one of the deadenylase complexes (Ccr4-Not or Pan2/3). The exosome can degrade the deadenylated mRNA in the 3′-to-5′ direction, and the scavenger decapping enzyme, Dcs1, degrades the remaining cap. The most prominent pathway involves decapping by Dcp1 and Dcp2 and subsequent degradation by the 5′-to-3′ exonuclease, Xrn1.
Paper: Coupling mRNA Synthesis and Decay. Katherine A. Braun, et al. Mol Cell Biol. 2014 Nov;34(22):4078-4087. PMC4248707, FIG 2
Pathway figure: mRNA decay pathways in the cytoplasm
